SynGO synapse annotation of Csmd2
Organism: Mus musculus
Type: Gene Ontology causal activity model
Rationale: Figure 10: knockdown of Csmd2 in dissociated hippocampal neurons resulted in reduced dendritic spine density and dendrite complexity. "We next wanted to address whether Csmd2 was important for initial formation of dendritic spines, or their long-term maintenance. To test initial formation, we designed short-term experiments to evaluate the role of Csmd2 in filopodial development 3 d after transfection of dissociated hippocampal neurons at 0 DIV (Fig. 11). We observed a 25% reduction in filopodia density on Csmd2 knock-down at 3 DIV (Fig. 11A,B). Re-introduction of a Csmd2 cDNA that is refractory to the shRNA used brought Csmd2 protein back to control levels and completely rescued filopodia density (Fig. 11B). To examine the role of Csmd2 in dendrite and dendritic spine maintenance, we knocked down Csmd2 expression in neurons at 14 DIV and assessed dendritic spine density and dendrite complexity at 17 DIV (Fig. 12A). Sholl analysis revealed a significant reduction in dendrite complexity in Csmd2 knockdown neurons compared to controls (Figure 12B), which was rescued by restoration of Csmd2 levels. Similarly, shRNA-mediated knockdown of Csmd2 expression resulted in an approximately 60% reduction in dendritic spine density, which was partially rescued by re-introduction of refractory Csmd2 (Figure 12C). We conclude that Csmd2 is required for the initial formation of dendritic filopodia, as well as the maintenance of dendritic spines and the more mature dendritic arbor.". Experimental description: M&M: "Primary cultured hippocampal neurons were prepared from E17.5 C57Bl/6J mice." "Partial gene fragments of mouse Csmd2 cDNA were amplified using reverse-transcription polymerase chain reaction from total RNA extracted from adult mouse cerebral cortex." "Csmd2 shRNA #1, 5' GGCAAAGTCCTCTACTGAA3'; Csmd2 shRNA #2, 5'GGACGTTCTTCAGATATAA3'."

Annotated activities:
1. activity of Csmd2 [cell-based assay, confocal microscopy, over expression analysis: PMID 31068362]
   part of: postsynaptic density assembly (occurs in glutamatergic synapse (part of hippocampal formation)) [PMID 31068362]

Gene products: Csmd2